ATS/KAN4 regulon
Arabidopsis thaliana, ATRM (Arabidopsis Transcriptional Regulatory Map)

Regulator gene: AT5G42630, Homeodomain-like superfamily protein

Repressed targets (2):
- INO (AT1G23420), Plant-specific transcription factor YABBY family protein: PMID 15299139, 19054366
- PIN1 (AT1G73590), Auxin efflux carrier family protein: PMID 17307928
